Reaction: adenosine 3',5'-bisphosphate + Sulfatide galactocerebroside (homo sapiens) = Galactocerebroside (homo sapiens) + 3'-phosphoadenylyl sulfate
Not balanced or not checked.

The same reaction in each source database:
- BiGG: H+ + Adenosine 3',5'-bisphosphate + Sulfatide galactocerebroside (homo sapiens) = Galactocerebroside (homo sapiens) + 3'-Phosphoadenylyl sulfate

Names: Galactosylceramide sulfotransferase

Source identifiers: BiGG GAL3ST11
MetaNetX MNXR99924
